ALK‐driven oncogenic signalling in ALK‐positive T‐cell lymphomas
Exploiting ALK inhibition in anaplastic large cell lymphoma: Biological rationale and therapeutic integration. Santino Caserta, et al. Br J Haematol. 2026 Mar 29;208(5). PMC13176536, F1

ALK‐driven oncogenic signalling in ALK‐positive T‐cell lymphomas. Schematic representation of common ALK fusion proteins, including the most frequent NPM1–ALK and less common TPM3–ALK fusions, leading to constitutive ALK kinase activation. Constitutive ALK signalling drives three major downstream pathways—STAT3, PI3K/AKT/mTOR and MAPK/ERK—resulting in enhanced proliferation and survival, immune evasion (e.g. via PD‐L1 upregulation) and metabolic reprogramming. These pathways collectively establish a state of oncogene addiction, providing a mechanistic basis for the clinical efficacy of ALK inhibitors in relapsed or refractory ALK‐positive ALCL. This image was created using an artificial intelligence tool (ChatGPT, OpenAI)

Automatic matches of the figure's words to Homo sapiens gene names (unchecked): NPM1, ALK, STAT3, MTOR, TPM3
